lrp1ab (ZFIN:ZDB-GENE-030131-7126)
GO-CAM causal activity model. Organism: Danio rerio.

Annotated activities:
- lrp1ab acts causally upstream of or within regulation of vasculature development [mutant phenotype: PMID 22777006]